A pathway in Zea mays.

Interactions (the order is not curated; it follows the arrows of the diagram):
1. hydromethyldihydropterin leads to hydromethyldihydropterin transporter
2. hydromethyldihydropterin <=> dihydromethyldihydropterin pyrophosphate [mitochondria] (also taking part, side not shown in the drawing: AMP [mitochondria], ATP; catalysed by 2.7.6.3)
3. hydromethyldihydropterin <=> dihydromonapterin (also taking part, side not shown in the drawing: glycolaldehyde; catalysed by 4.1.2.25)
4. hydromethyldihydropterin <=> dihydroneopterin (also taking part, side not shown in the drawing: glycolaldehyde; catalysed by 4.1.2.25)
5. hydromethyldihydropterin transporter leads to hydromethyldihydropterin
6. hydromethyldihydropterin + ATP is converted to hydroxymethyldihydropterin pyrophosphate [mitochondria] + AMP [mitochondria] (catalysed by 2.7.6.3 [mitochondria])
7. hydroxymethyldihydropterin pyrophosphate [mitochondria] is converted to dihydropteroate [mitochondria] + PPi [mitochondria] (also taking part, side not shown in the drawing: p-aminobenzoate [mitochondria]; catalysed by 2.5.1.15 [mitochondria])
8. dihydropteroate [mitochondria] + ATP [mitochondria] + glutamate [mitochondria] is converted to dihydrofolate [mitochondria] + ADP [mitochondria] + PO4 [mitochondria] (catalysed by 6.3.2.12 [mitochondria])
9. dihydrofolate [mitochondria] + NADPH [mitochondria] is converted to tetrahydrofolate [mitochondria] + NADP [mitochondria] (catalysed by 1.5.1.3 [mitochondria])
10. dihydromethyldihydropterin pyrophosphate [mitochondria] + p-aminobenzoate [mitochondria] is converted to dihydropteroate [mitochondria] + PPi [mitochondria] (catalysed by 2.5.1.15)
11. dihydroneopterin <=> dihydromonapterin (catalysed by 4.1.2.25)
12. dihydroneopterin is converted to dihydroneopterin monophosphate + PO4 (catalysed by dihydroneopterin monophosphate phosphatase)
13. pterin transporter leads to dihydromonapterin
14. 2.7.6.3 [mitochondria] -- GRMZM2G095806 (LOC100280079) [mitochondria]
15. 4.1.2.25 -- (GRMZM2G015588 (LOC103643202), GRMZM2G095579 (LOC100280848))
16. GRMZM2G073429 (LOC103644171) -- folate transporter
17. folate transporter <-> THF and one carbon derivative
18. THF and one carbon derivative + ATP + glutamate is converted to folate polyglutamate + ADP + PO4 (catalysed by 6.3.2.17)
19. THF and one carbon derivative <-> folate transporter [mitochondria]
20. THF and one carbon derivative <-> folate transporter
21. folate polyglutamate leads to folate polyglutamate transporter [vacuole]
22. folate polyglutamate transporter [vacuole] leads to folate polyglutamate [vacuole]
23. folate transporter [mitochondria] <-> THF and one carbon derivative [mitochondria]
24. THF and one carbon derivative [mitochondria] + ATP [mitochondria] + glutamate [mitochondria] is converted to folate polyglutamate + ADP [mitochondria] + PO4 (catalysed by 6.3.2.17 [mitochondria])
25. folate transporter <-> THF and one carbon derivative [plastid]
26. THF and one carbon derivative [plastid] + ATP [plastid] + glutamate [plastid] is converted to folate polyglutamate [plastid] + ADP [plastid] + PO4 [plastid] (catalysed by 6.3.2.17 [plastid])
27. p-aminobenzoate [mitochondria] <-> p-aminobenzoate diffusion [mitochondria] (dashed line)
28. 2.5.1.15 [mitochondria] -- GRMZM2G095806 (LOC100280079) [mitochondria]
29. 6.3.2.12 [mitochondria] -- (GRMZM2G169481 (LOC103650558), GRMZM2G304915 (LOC100285263))
30. GRMZM2G393334 (LOC100194131) -- 6.3.2.17
31. (GRMZM2G072608 (LOC103653497), GRMZM2G421493 (LOC103644908), GRMZM2G005990 (LOC541707), GRMZM2G139880 (LOC100286018)) -- 1.5.1.3 [mitochondria]
32. dihydroneopterin triphosphate leads to dihydroneopterin monophosphate + PPi [mitochondria] (catalysed by 3.6.1.n4)
33. dihydroneopterin triphosphate <=> GTP (also taking part, side not shown in the drawing: HCOOH; catalysed by 3.5.4.16)
34. (GRMZM2G062420 (LOC100283069), GRMZM2G106376 (LOC100193984)) -- 3.5.4.16
35. GRMZM5G869779 (LOC100285702) [mitochondria] -- 6.3.2.17 [mitochondria]
36. GRMZM2G084181 (LOC103645927) -- folate monoglutamate transporter [vacuole]
37. folate monoglutamate transporter [vacuole] leads to THF and one carbon derivative
38. (GRMZM2G363554 (LOC103649667), GRMZM2G344993 (LOC100274286)) -- UDP-glucose:p-aminobenzoate glucosyltransferase
39. THF and one carbon derivative [vacuole] leads to folate monoglutamate transporter [vacuole]
40. THF and one carbon derivative [vacuole] + glutamate [vacuole] <=> folate polyglutamate [vacuole] + H₂O [vacuole] (catalysed by 3.4.19.9 [vacuole])
41. GRMZM2G095955 (LOC100274493) [vacuole] -- 3.4.19.9 [vacuole]
42. GRMZM5G840435 (LOC100192670) -- folate transporter
43. p-aminobenzoate [plastid] <-> p-aminobenzoate diffusion [plastid]
44. p-aminobenzoate [plastid] <=> aminodeoxychorismate [plastid] (also taking part, side not shown in the drawing: pyruvate [plastid]; catalysed by 4.1.3.38 [plastid])
45. p-aminobenzoate diffusion [plastid] <-> p-aminobenzoate [mitochondria] (dashed line)
46. p-aminobenzoate [mitochondria] leads to p-aminobenzoate diffusion [mitochondria] (dashed line)
47. p-aminobenzoate [mitochondria] + Uridine 5'-diphosphate glucose (UDPG) leads to p-aminobenzoate glucose ester + UDP (catalysed by UDP-glucose:p-aminobenzoate glucosyltransferase)
48. p-aminobenzoate glucose ester leads to p-aminobenzoate glucose ester transporter
49. p-aminobenzoate glucose ester transporter leads to p-aminobenzoate glucose ester [vacuole]
50. aminodeoxychorismate [plastid] + glutamate [plastid] <=> aminodeoxychorismate [plastid] + glutamine [plastid] (catalysed by 2.6.1.85 [plastid])
51. 4.1.3.38 [plastid] -- (GRMZM2G069596 (LOC103626932), GRMZM2G087103 (LOC100192017))
52. dihydroneopterin, dihydromonapterin [disjunct reactions / unknown compartments] leads to pterin glycosides [disjunct reactions / unknown compartments] (catalysed by UDP-glucose:pterin glycosyltransferase [disjunct reactions / unknown compartments])
53. 2.6.1.85 [plastid] -- GRMZM2G416386 (LOC103629593) [plastid]

Genes and proteins (24): LOC100283069, LOC103629593, LOC100193984, LOC103643202, LOC100280848, LOC103626932, LOC100192017, LOC100280079, LOC103650558, LOC100285263, LOC103653497, LOC103644908, LOC541707, LOC100286018, LOC100194131, LOC100285702, LOC100274493, LOC103649667, LOC100274286, LOC100192670, LOC100273543, LOC103645927, LOC100285065, LOC103644171

Metabolites: hydroxymethyldihydropterin pyrophosphate, glycolaldehyde (PubChem-compound 756), ATP (PubChem-compound 5957), dihydropteroate, dihydrofolate (Chemspider 165), tetrahydrofolate (Chemspider 82572), folate polyglutamate (Chemspider 5815), dihydromethyldihydropterin pyrophosphate, hydromethyldihydropterin, dihydroneopterin, dihydromonapterin, dihydroneopterin monophosphate, dihydroneopterin triphosphate, GTP, glutamate (CHEBI:29987), ADP, PO4, AMP, p-aminobenzoate, PPi, folate polyglutamate, THF and one carbon derivative, glutamate, HCOOH, p-aminobenzoate diffusion, NADPH, NADP, folate transporter, hydromethyldihydropterin transporter, Uridine 5'-diphosphate glucose (UDPG), p-aminobenzoate glucose ester, UDP, aminodeoxychorismate, pyruvate, glutamine, H₂O (Wikidata Q283), folate monoglutamate transporter, pterin glycosides, dihydroneopterin, dihydromonapterin, folate polyglutamate transporter

This is the pathway: Vitamin B9 (folate) biosynthesis pathway
Organism: Zea mays. WikiPathways WP2353.
Classified as: obsolete plant cell; folate metabolic pathway

Tetrahydrofolate (THF) acts as a carrier for one-carbon units and, less often, as an electron donor. THF contains pterin, p-aminobenzoate, and glutamate moieties. The pterin is made in the cytosol from GTP, p-aminobenzoate is made from chorismate in plastids, and the two are coupled together in mitochondria to give dihydropteroate.  Glutamylation and reduction steps in mitochondria then yield THF (Hanson and Gregory, 2011; Ravanel et al., 2011).  THF and its one-carbon derivatives (collectively termed folates) occur mainly as polyglutamates; these have a short polyglutamyl tail that can be added in mitochondria, plastids, or cytosol.  Folate polyglutamates can be imported into vacuoles, where the polyglutamyl tail can be removed by γ-glutamylhydrolase. p-Aminobenzoate can be converted to its glucose ester in the cytosol, and imported into vacuoles.

Diagram labels: Mitochondria; Vacuole; Plastid; Disjunct reactions / unknown compartments
References:
- Hanson AD et al. (2011) Folate biosynthesis, turnover, and transport in plants. Annu Rev Plant Biol. PMID 21275646
- Gerdes S et al. (2012) Plant B Vitamin Pathways and their Compartmentation: a Guide for the Perplexed. J Exp Bot. PMID 22915736